Target: SLC30A3
Organism: Homo sapiens
Identifier: Q99726
Protein name: Probable proton-coupled zinc antiporter SLC30A3

Regulation collected from pathway and interaction resources:
- hsa-miR-5572 targets the mRNA of SLC30A3 [miRTarBase; PMID 32599739]
- Binding partners, no direction known: OCIAD1 [HINT, HuRI, IntAct; PMID 33961781, 32296183]; SLC30A2 [HINT, IntAct; PMID 25657003, 26728129]; SLC30A4 [HINT, IntAct; PMID 25657003, 26728129]

Intercellular roles and location: intracellular, receptor, transmembrane